anagliptin
Mus musculus, Comparative Toxicogenomics Database, MeSH C583175

Anagliptin results in decreased activity of protein:
- Dpp4 (PMID 31586451)

Effects on cell and tissue processes:
- [anagliptin results in decreased response to immobilization stress] which results in increased activation of protein kinase B activity, in Aorta (PMID 31586451)
- [anagliptin results in decreased response to immobilization stress] which results in increased negative regulation of adipose tissue development, in Subcutaneous Fat (PMID 31586451)
- [anagliptin results in decreased response to immobilization stress] which results in increased negative regulation of cellular senescence, in Aorta (PMID 31586451)
- anagliptin results in decreased response to immobilization stress, in Aorta (PMID 31586451)
- anagliptin results in decreased response to immobilization stress, in Subcutaneous Fat (PMID 31586451)
- anagliptin results in decreased response to immobilization stress, in Plasma (PMID 31586451)
- [anagliptin results in decreased response to immobilization stress] which results in decreased expression of CCL2 mRNA, in Aorta (PMID 31586451)
- [anagliptin results in decreased response to immobilization stress] which results in decreased expression of CDKN1A protein, in Aorta (PMID 31586451)
- [anagliptin results in decreased response to immobilization stress] which results in decreased expression of CDKN1B protein, in Aorta (PMID 31586451)
- [anagliptin results in decreased response to immobilization stress] which results in decreased expression of CDKN2A protein, in Aorta (PMID 31586451)
- [anagliptin results in decreased response to immobilization stress] which results in decreased expression of CTSK mRNA, in Aorta (PMID 31586451)
- [anagliptin results in decreased response to immobilization stress] which results in decreased expression of CTSS mRNA, in Aorta (PMID 31586451)
- [anagliptin results in decreased response to immobilization stress] which results in decreased expression of CYBA mRNA, in Aorta (PMID 31586451)
- [anagliptin results in decreased response to immobilization stress] which results in decreased expression of CYBA protein, in Aorta (PMID 31586451)
- [anagliptin results in decreased response to immobilization stress] which results in decreased expression of CYBB mRNA, in Aorta (PMID 31586451)
- [anagliptin results in decreased response to immobilization stress] which results in decreased expression of CYBB protein, in Aorta (PMID 31586451)
- [anagliptin results in decreased response to immobilization stress] which results in decreased expression of DPP4 protein, in Plasma (PMID 31586451)
- [anagliptin results in decreased response to immobilization stress] which results in decreased expression of ICAM1 mRNA, in Aorta (PMID 31586451)
- [anagliptin results in decreased response to immobilization stress] which results in decreased expression of MMP2 mRNA, in Aorta (PMID 31586451)
- [anagliptin results in decreased response to immobilization stress] which results in decreased expression of MMP9 mRNA, in Aorta (PMID 31586451)
- [anagliptin results in decreased response to immobilization stress] which results in decreased expression of NCF1 mRNA, in Aorta (PMID 31586451)
- [anagliptin results in decreased response to immobilization stress] which results in decreased expression of NCF2 mRNA, in Aorta (PMID 31586451)
- [anagliptin results in decreased response to immobilization stress] which results in decreased expression of TIMP1 mRNA, in Aorta (PMID 31586451)
- [anagliptin results in decreased response to immobilization stress] which results in decreased expression of TIMP2 mRNA, in Aorta (PMID 31586451)
- [anagliptin results in decreased response to immobilization stress] which results in decreased expression of TRP53 protein, in Aorta (PMID 31586451)
- [anagliptin results in decreased response to immobilization stress] which results in decreased expression of VCAM1 mRNA, in Aorta (PMID 31586451)
- [anagliptin results in decreased response to immobilization stress] which results in increased expression of NOS3 mRNA, in Aorta (PMID 31586451)
- [anagliptin results in decreased response to immobilization stress] which results in increased expression of NOS3 protein, in Aorta (PMID 31586451)
- [anagliptin results in decreased response to immobilization stress] which results in increased expression of SIRT1 protein, in Aorta (PMID 31586451)
